Curated chemical-gene interactions, Comparative Toxicogenomics Database
Organism: Mus musculus

Interactions in context:
- the compound inhibits the reaction [Lipopolysaccharides results in increased expression of IL10 protein] (PMID 37477137)
- the compound inhibits the reaction [Lipopolysaccharides results in increased expression of IL13 protein] (PMID 37477137)
- the compound inhibits the reaction [Lipopolysaccharides results in increased expression of IL1B protein] (PMID 37477137)
- the compound inhibits the reaction [Lipopolysaccharides results in increased expression of IL6 protein] (PMID 37477137)
- the compound inhibits the reaction [Lipopolysaccharides results in increased phosphorylation of MAPK1 protein] (PMID 37477137)
- the compound inhibits the reaction [Lipopolysaccharides results in increased phosphorylation of MAPK3 protein] (PMID 37477137)
- the compound inhibits the reaction [Lipopolysaccharides results in increased phosphorylation of MAPK8 protein] (PMID 37477137)
- the compound inhibits the reaction [Lipopolysaccharides results in increased expression of MIF protein] (PMID 37477137)
- the compound inhibits the reaction [Lipopolysaccharides results in increased activity of MPO protein] (PMID 37477137)
- RACK1 protein results in decreased susceptibility to the compound (PMID 19698770)
- the compound inhibits the reaction [Lipopolysaccharides results in increased phosphorylation of RELA protein] (PMID 37477137)
- the compound inhibits the reaction [Lipopolysaccharides results in increased expression of TLR4 protein] (PMID 37477137)
- the compound inhibits the reaction [Lipopolysaccharides results in increased expression of TNF protein] (PMID 37477137)

Effects on cell and tissue processes:
- the compound inhibits the reaction [Lipopolysaccharides results in increased inflammatory response], in Lung (PMID 37477137)
- the compound inhibits the reaction [Lipopolysaccharides results in increased macrophage migration], in Lung (PMID 37477137)
- the compound inhibits the reaction [Lipopolysaccharides results in increased neutrophil migration], in Lung (PMID 37477137)

Compound: goniothalamin (MeSH C103280)
